An enzyme

Name of this enzyme: Transferred to 2.5.1.61
EC 4.3.1.8
Class: Lyases > Carbon-nitrogen lyases > Ammonia-lyases

## Comment
  Transferred entry: hydroxymethylbilane synthase. Now EC 2.5.1.61, hydroxymethylbilane synthase

## History
  EC 4.3.1.8 created 1972, modified 1982, modified 1989, deleted 2003
